GALNT12 (Homo sapiens): relations recorded in Comparative Toxicogenomics Database
Pathway Commons computed the links between genes from records about chemicals. Many just mean that two genes share a chemical or a treatment in the cited papers.

GALNT12 has its expression controlled by ESR2; INS [PMID 28628672]; NOG [PMID 27188386]; TGFB1 [PMID 30165855].
GALNT12 is affected by 17beta-estradiol [PMID 19619570, 20404318, 30165855]; 2,3,7,8-tetrachlorodibenzodioxine [PMID 19619570, 33387578]; 3-isobutyl-1-methyl-7H-xanthine [PMID 28628672]; 8-Br-cAMP [PMID 20147733]; Aflatoxin B2 alpha [PMID 30157460]; Arsenic Trioxide [PMID 19128835]; CGP 52608 [PMID 28238834]; N(alpha)-methyl-L-tryptophan [PMID 31054353]; aflatoxin B1 [PMID 30157460]; all-trans-retinoic acid [PMID 21934132, 23830798]; benzo[a]pyrene [PMID 22316170, 27901495, 30157460, 32234424]; bisphenol A [PMID 27685785, 32156529]; bisphenol F [PMID 28628672]; cadmium atom [PMID 35301059]; cadmium dichloride [PMID 26472689]; cisplatin [PMID 27392435]; dexamethasone [PMID 25047013, 28628672]; dioxygen [PMID 26516004]; dorsomorphin [PMID 27188386]; entinostat [PMID 27188386]; indometacin [PMID 28628672]; ivermectin [PMID 32959892]; methyl methanesulfonate [PMID 23649840]; methylmercury chloride [PMID 28001369]; phenylmercury acetate [PMID 26272509, 27188386].
GALNT12 is affected by silicon dioxide [PMID 23806026, 25895662]; temozolomide [PMID 31758290]; trichostatin A [PMID 24935251]; valproic acid [PMID 21427059, 24935251, 25979313, 27188386, 29154799].
GALNT12 is in a complex with RORA.